# acetyl-CoA hydrolase
KEGG reaction R00227

Equation
Acetyl-CoA + H2O <=> CoA + Acetate

Compounds
  H2O (C00001, H2O)
  CoA (C00010, C21H36N7O16P3S)
  Acetyl-CoA (C00024, C23H38N7O17P3S)
  Acetate (C00033, C2H4O2)

Substrate-product pairs
  CoA / Acetyl-CoA (RC00004)
  Acetyl-CoA / Acetate (RC00012)

Pathways
  Pyruvate metabolism (map00620)
  Metabolic pathways (map01100)

Enzymes
  acetyl-CoA hydrolase (EC 3.1.2.1)

Orthologs
  acetyl-CoA hydrolase (ACH1, K01067): human ACOT12; budding yeast ACH1

Cross-references
  RHEA: 20292
